quinalphos
Rattus norvegicus, Comparative Toxicogenomics Database, MeSH C009145

Quinalphos results in decreased activity of protein:
- Ache, Cat, Gsr (PMID 32270456)

Quinalphos affects the activity of protein:
- G6pd, Gsr (PMID 24248738)

Interactions in context:
- Arsenic promotes the reaction [quinalphos results in decreased activity of ACHE protein] (PMID 32270456)
- quinalphos promotes the reaction [Arsenic results in decreased activity of ACHE protein] (PMID 32270456)
- [Arsenic co-treated with quinalphos] results in decreased expression of ALB protein (PMID 32270456)
- [Arsenic co-treated with quinalphos] results in decreased activity of CAT protein (PMID 32270456)
- [Monocrotophos co-treated with quinalphos] affects the activity of G6PD protein (PMID 24248738)
- [Arsenic co-treated with quinalphos] results in decreased activity of GSR protein (PMID 32270456)
- [Monocrotophos co-treated with quinalphos] affects the activity of GSR protein (PMID 24248738)

Effects on cell and tissue processes:
- [Arsenic co-treated with quinalphos] affects creatinine metabolic process, in Kidney, Plasma (PMID 32270456)
- [[Arsenic co-treated with quinalphos] affects creatinine metabolic process] which results in decreased abundance of Creatinine, in Kidney, Plasma (PMID 32270456)
- quinalphos affects creatinine metabolic process, in Kidney, Plasma (PMID 32270456)
- [quinalphos affects creatinine metabolic process] which results in increased abundance of Creatine, in Kidney, Plasma (PMID 32270456)
- [quinalphos co-treated with Monocrotophos] results in decreased glutathione biosynthetic process (PMID 24248738)
- quinalphos results in decreased glutathione biosynthetic process (PMID 24248738)
- [Arsenic co-treated with quinalphos] results in decreased glutathione peroxidase activity, in Kidney (PMID 32270456)
- quinalphos results in decreased glutathione peroxidase activity, in Kidney (PMID 32270456)
- [Arsenic co-treated with quinalphos] results in decreased glutathione transferase activity, in Kidney (PMID 32270456)
- quinalphos results in decreased glutathione transferase activity, in Kidney (PMID 32270456)
- Arsenic promotes the reaction [[quinalphos affects lipid catabolic process] which results in increased abundance of Malondialdehyde], in Kidney (PMID 32270456)
- quinalphos affects lipid catabolic process, in Kidney (PMID 32270456)
- [quinalphos affects lipid catabolic process] which results in increased abundance of Malondialdehyde, in Kidney (PMID 32270456)
- Arsenic promotes the reaction [quinalphos results in increased necrotic cell death], in Kidney Tubules (PMID 32270456)
- Arsenic promotes the reaction [quinalphos results in increased necrotic cell death], in Kidney Glomerulus (PMID 32270456)
- quinalphos results in increased necrotic cell death, in Kidney Tubules (PMID 32270456)
- quinalphos results in increased necrotic cell death, in Kidney Glomerulus (PMID 32270456)
- Buthionine Sulfoximine promotes the reaction [quinalphos results in increased positive regulation of cell death], in Hepatocytes, Cell Line, Tumor (PMID 20654549)
- quinalphos results in increased positive regulation of cell death, in Hepatocytes, Cell Line, Tumor (PMID 20654549)
- [Arsenic co-treated with quinalphos] results in decreased superoxide dismutase activity, in Kidney (PMID 32270456)
